VCP-NPL4-UFD1-UBXN7 AAA ATPase complex
Organism: Homo sapiens
Complex Portal accession: CPX-8101

A type II AAA ATPase that is involved in the dislocation/extraction step of its substrate proteins from cellular structures or multiprotein complexes into the cytosol where they are largely degraded by the proteasome. Substrates include the CRL3-KEAP1 and CRL2-VHL (CPX-2250) ubiquitin ligase complexes which are involved in the regulation of the NFE2L2 (Q16236) and HIF1A (Q16665) protein levels respectively. Binds to polyubiquitylated CMG helicase (CPX-4526) and unloads this complex from a stalled DNA replication fork.

Properties: VCP has two AAA domains, D1 and D2 that form two stacked hexameric rings with a central channel. Substrate proteins are unfolded, or stripped from partners or membranes, by inserting them into the D1 pore and threading them through the central channel followed by ejection from the D2 pore. The active hexamer is in a stair-case configuration that enables threading to be driven by a hand-over-hand mechanism in which ATP hydrolysis in the subunit at the bottom of the VCP spiral triggers the detachment of this subunit from the spiral and induces its reattachment to the substrate peptide at the top. The UFD1-NPL4 adapter recruits substrate proteins and initiates their threading through the VCP channel with additional accessory adapters enabling binding to specific substrates.

Gene Ontology: polyubiquitin modification-dependent protein binding (GO:0031593); VCP-NPL4-UFD1 AAA ATPase complex (GO:0034098); ATPase complex (GO:1904949); proteasome-mediated ubiquitin-dependent protein catabolic process (GO:0043161); ATP binding (GO:0005524); ATP hydrolysis activity (GO:0016887)

Components:
- UBXN7 (UBX domain-containing protein 7, UniProt O94888)
- VCP (Transitional endoplasmic reticulum ATPase, UniProt P55072), 6 copies
- NPLOC4 (Nuclear protein localization protein 4 homolog, UniProt Q8TAT6)
- UFD1 (Ubiquitin recognition factor in ER-associated degradation protein 1, UniProt Q92890)

EC: 3.6.4.6
Rhea reactions: RHEA:13065
Reactome: R-HSA-9755500
PDB structures: 5X4L, 5B6C
Evidence: biological system reconstruction evidence based on inference from background scientific knowledge used in manual assertion (ECO:0005547)
References: PMID 36329031, PMID 28274878, PMID 22466964, PMID 36825201